Increase, Cell injury/death leads to Increased Pro-inflammatory mediators
Key event relationship 1776, AOP-Wiki
Upstream event: Increase, Cell injury/death
Downstream event: Increased Pro-inflammatory mediators

Taxa (evidence): human, mouse
Life stages: All life stages
Sex: Unspecific

Part of:
- Endocytic lysosomal uptake leading to liver fibrosis (AOP 144)

Description:
Cell death, including both necrosis and apoptosis can lead toward inflammation. Faouzi and colleagues showed that apoptosis can induce hepatic inflammation equally as necrosis (Faouzi et al., 2001). Some studies indicate that phagocytes can produce inflammatory cytokines upon ingestion of apoptotic bodies (Uchimura et al., 1997).
When cells undergo necrosis they lose the integrity of their plasma membrane and release their intracellular contents, into the extracellular space. The same process can occur when apoptotic cells aren't cleared fast enough and their membrane becomes permeable to macromolecules, which presents secondary necrosis (Majno et al., 1995). There is evidence that the immune system has evolved the capacity to detect the release of intracellular molecules which stimulates the generation of adaptive immune responses to dying cells.
Intracellular content of dying cells that triggers immune response when excreted contains molecules named danger associated molecular patterns (DAMPs). DAMPs include for example HMGB-1, IL-1α, uric acid, DNA fragments, mitochondrial content, and ATP (Eigenbrod et al., 2008; Kono et al., 2010a; Sauter et al., 2000). DAMPs can be molecules that have non-inflammatory functions in living cells (such as HMGB-1, ATP) and acquire immunomodulatory properties when released (Rock and Kono, 2008), or alarmins, molecules that have cytokine-like properties (such as IL-1α, IL-6), which are stored in cells and released after cell lysis and contribute to the inflammatory response (Oppenheim and Yang, 2005; Vanden Berghe et al., 2006).
One of the most investigated DAMPs is HMGB-1 (Lotze et al., 2005). HMGB-1 is a nuclear protein that binds to chromatin and has a role in bending DNA and regulating gene transcription (Landsman et al., 1993). HMGB-1 is released by both necrotic and apoptotic cells (Scaffidi et al., 2002; Bell et al., 2006), but also apoptotic cells activate macrophages that engulf them to secrete HMGB-1 (Qin et al., 2006). This protein induces inflammation, dendritic cells maturation, migration, and T-cell activation (Scaffidi et al., 2002; Messmer et al., 2004; Rovere –Querini et al., 2004; Dumitriu et al., 2005; Yang et al., 2007).
HMGB-1 is a stimulus for tumour necrosis factor (TNF) synthesis and release, but it also significantly activates the synthesis of IL-1 α, IL-1 β, IL-1RA, IL-6, IL-8, MIP-1 a, and MIP-1 (Andersson et al., 2000). It was shown that HMGB-1 released from late apoptotic cells remains bound to nucleosomes and that HMGB1-nucleosome complexes activate antigen-presenting cells (APC) and induce secretion of cytokines by macrophages and expression of co-stimulatory molecules in DCs (Urbonaviciute et al., 2008).
HMGB-1 is not the only pro-inflammatory DAMP released from dying cells. Other DAMPs, S100A8/A9 and S100A12 proteins induce pro-inflammatory cytokine production by macrophages (Hofmann et al., 1999; Yang et al., 2001; Viemann et al., 2004; Ehlerman et al., 2006; Pouliot et al., 2008).
The adjuvant activity of cells was reduced by enzymatic depletion of uric acid, indicating that it is a major DAMP, at least in some cells (Shi et al., 2003). Uric acid is a mediator released from necrotic or apoptotic cells that has immunostimulatory properties in vivo (Gordon et al., 1985; Shi et al., 2003).
Insufficient autophagy of deteriorated mitochondria could lead to massive release of DAMPs such as mtDNA and possibly other mitochondrial proteins (Oka et al., 2012).
Receptors on host cells sense when DAMPs are released and that triggers the inflammatory process. These receptors are pattern-recognition receptors (PRRs) (Chen and Nunez, 2010). PRRs represent proteins by which cells recognize microbial entities, but also some of the host's own molecules and direct an immune response (Piccinini et al., 2010). PRRs can be broadly divided in five subfamilies: Toll-like receptors (TLRs), RIG-1-like receptors (RLRs), NOD like receptors (NLRs), AIM2-like receptors (ALRs) and C-type lectin receptors (CLRs) (Takeuchi and Akira, 2010; Wang et al., 2014). For example, HMGB-1 was reported to stimulate TLR2 and TLR4 (Park et al. 2004) and receptor for advanced glycation end products (RAGE) (Dumitriu et al., 2005), while NLRP3 has been involved in the inflammatory response to mono-sodium urate (MSU) (Martinon et al., 2006). Cellular nucleic acids can stimulate TLR7 and TLR9 on B cells to promote antibody responses (Green and Marshak-Rothstein, 2011; Leadbetter et al., 2002).
TLRs are placed either at the cell surface (TLR1, TLR2, TLR4, TLR5, and TLR6) or in the endolysosomal compartment (TLR3, TLR7, and TLR9) (Barton and Kagan, 2009). Upon binding with the ligand, they undergo a conformational change and initiate a signalling cascade via signal adaptor molecules: myeloid differentiation primary response gene 88 (MyD88), MyD88 adaptor-like protein (MAL, also known as TIR-domain-containing adaptor protein; TIRAP), TIR domain-containing adaptor protein inducing interferon-β (TRIF), and TRIF-related adaptor molecule (TRAM). MyD88 was essential for the inflammatory response to injected dead cells (Chen et al., 2007).
All TLRs, except TLR3, associate with MyD88, and this stimulates a kinase cascade resulting in the activation of mitogen activated protein kinases (MAPKs), c-Jun N-terminal kinases, p38, and extracellular signal–regulated kinases, and nuclear factor NF-kB (Akira and Takeda, 2004; Lee and Kim, 2007). NF-kB is an important transcription factor for IL -1β and NLRP3 (Wang et al., 2004; Bauernfeind et al., 2009).
NF-kB is a central mediator of pro-inflammatory gene induction and functions in both types of immune cells. NF-kB pathway is responsible for transcriptional induction of pro-inflammatory cytokines, chemokines and additional inflammatory mediators, such as NLRP3, pro-IL-1β and pro-IL-18 (Sun et al., 2013; Ghosh and Karin, 2002; Hayden and Ghosh, 2013).
Macrophages must first be ‘primed’ with a stimulus that induces the synthesis of pro-IL -1β and also upregulates the expression of NLRP3 (Bauernfeid et al., 2009; Franchi et al., 2009). The stimuli that can prime macrophages include TLR agonists and cytokines like TNF. When macrophages producing pro-IL -1β are stimulated with ATP or irritant particles, inactive pro-caspase 1 assembles into a molecular complex called the inflammasome and is cleaved into active form (Stutz et al., 2009; Schroder and Tschopp, 2010). Inflammasomes consist of caspase 1, apoptosis-associated speck-like protein containing CARD (ASC) and an NLRP (Schroder and Tschopp, 2010). The catalytically active caspase 1 then cleaves pro-IL-1β to its mature and active form (Stutz et al., 2009). Macrophages lacking any of the inflammasome components don't make mature IL-1 when stimulated in culture with sterile particles (Hornung et al., 2008; Halle et al., 2008). NF-κB signaling pathway is also involved in the regulation of inflammasome (Guo et al., 2015).
Sometimes substantial sterile inflammatory response can be seen in caspase 1-deficient mice (eg. Chen et al., 2007). This contrasts with the much more marked reduction of these responses that is consistently observed in IL-1β -deficient mice. These data imply that there must be a caspase 1-independent pathway for generating mature IL-1β in vivo (Dinarello, 2009).
In the sterile inflammatory response to cell death, the contribution of TNF appears to be more modest than IL-1 (Rock et al., 2011). A possible explanation might be that the IL-1 is being released from the dying cells themselves (Eigenbrod et al., 2008).
After engulfment of apoptotic bodies, Kupffer cells in liver express TNF, TNF-related apoptosis-inducing ligand (TRAIL), and Fas ligand (FasL) (Canbay et al. 2003), which can induce apoptosis in hepatocytes and further aggravate liver inflammation. Engulfment of apoptotic bodies by macrophages also induces FasL expression (Kiener et al., 1997), which is known to exert a pro-inflammatory activity (Chen et al., 1998).

Biological plausibility:
The severity of cell death activation determines the outcome for the cell: inflammation is part of the tissue regeneration process, and intermediate apoptotic stimuli are able to trigger this response. Recruitment of inflammatory cells such as neutrophils is meant as a beneficial process, as for example apoptotic bodies of bacteria-infected cells can be removed. Thus the apoptotic cells can secrete soluble "find-me" factors that trigger infiltration of immune cells. However, if this becomes chronic it has the potential to enhance tissue damage and ultimately induce fibrosis (Jaeschke, 2002; Cullen et al., 2013).

Empirical evidence:
During the apoptosis of Jurkat cells treated with various agents, HMGB-1 was released into the media as assessed by Western blotting. This release was blocked by an inhibitor of apoptosis (Bell et al., 2006).
Some studies reported that purified HMGB-1 activate leukocytes and stimulate the production of pro-inflammatory mediators in vitro (Li et al., 2004; Zimmermann et al., 2004).
Injecting a neutralizing HMGB-1 antibody into animals treated with a hepatotoxic drug, reduced inflammation in the damaged liver (Scaffidi et al., 2002). Other studies showed that anti-HMGB-1 antibodies could also reduce inflammation in livers that had suffered from ischemia-reperfusion injury (Tsung et al., 2005).
In uric acid-depleted mice, the inflammatory responses to cell death were significantly reduced (Kono et al., 2010a).
ATP can stimulate the production of pro-inflammatory cytokines from macrophages (Ferrari et al., 1997; Ferrari et al., 2006). Depletion of ATP or elimination of its receptor inhibited inflammation in vivo in reaction to thermal injury of the liver (McDonald et al., 2010).
Injection of an agonistic anti-FAS antibody into mice causes hepatocytes to undergo apoptosis which stimulates inflammation. If apoptosis is blocked, then this inflammatory response is inhibited (Faouzi et al., 2001).
Chen and colleagues injected dead cells into mice that genetically lacked various TLR. Inflammation was reduced in mice that were doubly-deficient in TLR2 and TLR4, confirming that these receptors play a role in the sterile inflammatory response. However reduction in the response was mild, indicating that there must be other receptors involved in this process (Chen et al., 2007).
IL-1 receptor antagonist (IL-1RA) administration resulted in a significant decrease in IL-6, and a borderline decrease in TNF production. This antagonist does not reduce the number of apoptotic bodies present, indicating that its effect on IL-6 and TNF- levels were due to neutralization of IL-1 (Clarke et al., 2010). Knock out of IL-1 receptor antagonist results in lethal artery inflammation (Nicklin et al., 2000).
The IL-1-dependent inflammatory response to cell death in vivo is significantly reduced in NLRP3-deficient mice (Imaeda et al., 2009; Iyer et al., 2009).
Death-induced neutrophilic inflammation was markedly decreased in mice lacking MyD88. However, this effect was primarily due to a key role for the IL-1 receptor in the recruitment of neutrophils (Chen et al., 2007).
Neutralization of IL-1α or genetic deficiency of IL-1 inhibited inflammation responses to injected dead cells (Kono et al., 2010b; Chen et al., 2007).
Injection into mice of a variety of other dead cell types that genetically lack both IL-1α and IL- 1β stimulated an inflammatory response that was equivalent to that of wildtype necrotic cells (Kono et al., 2010b). This implicates that IL-1 that is driving the sterile inflammatory response in many cases is not coming directly from the dead cell but is produced by cells in the host upon recognition of cell death. That this is the case was formally shown by the loss of inflammatory response to dead cells in mice that genetically lack either IL-1α or IL-1β (Kono et al., 2010b).

Uncertainties and inconsistencies:
The inflammatory role of HMGB-1 is still not completely clear. There are many studies that confirm its pro-inflammatory activity. However, in some experiments highly purified HMGB-1 had little pro-inflammatory activity (Rouhiainen et al., 2007), while in another injection of recombinant HMGB-1 into infarcted heart muscle in vivo stimulated regeneration and repair (Limana et al., 2005).

Taxonomic applicability:
Human (Andersson et al., 2000; Scaffidi et al., 2002; Bell et al., 2006; Clarke et al., 2010)
Mouse (Faouzi et al., 2001; Chen et al., 2007)

References:
Akira S, Takeda K. Toll-like receptor signalling. Nat Rev Immunol (2004) 4: 499–511.
Andersson U, Wang H, Palmblad K, Aveberger AC, Bloom O, Erlandsson-Harris H, Janson A, Kokkola R, Zhang M, Yang H, Tracey KJ. High mobility group 1 protein (HMG-1) stimulates proinflammatory cytokine synthesis in human monocytes. J. Exp. Med (2000) 192:565–70.
Barton GM, Kagan JC. A cell biological view of Toll-like receptor function: regulation through compartmentalization. Nat Rev Immunol (2009) 9:535–542.
Bauernfeind FG, Horvath G, Stutz A, Alnemri ES, MacDonald K, Speert D, Fernandes-Alnemri T, Wu J, Monks BG, Fitzgerald KA, Hornung V, Latz E. Cutting edge: NF-kappaB activating pattern recognition and cytokine receptors license NLRP3 inflammasome activation by regulating NLRP3 expression. J Immunol (2009) 183: 787–791.
Bell CW, Jiang W, Reich CF, Pisetsky DS. The extracellular release of HMGB1 during apoptotic cell death. Am J Physiol Cell Physiol. (2006) 291(6): C1318–C1325.
Canbay A, Feldstein AE, Higuchi H, Werneburg N, Grambihler A, Bronk SF, Gores GJ. Kupffer cell engulfment of apoptotic bodies stimulates death ligand and cytokine expression. Hepatology (2003) 38:1188–1198.
Chen JJ, Sun Y, Nabel GJ. Regulation of the proinflammatory effects of Fas ligand (CD95L). Science (1998) 282:1714–1717.
Chen CJ, Kono H, Golenbock D, Reed G, Akira S, Rock KL. Identification of a key pathway required for the sterile inflammatory response triggered by dying cells. Nat Med (2007) 13:851–856.
Chen GY, Nunez G. Sterile inflammation: sensing and reacting to damage. Nat. Rev. Immunol. (2010) 10: 826–837.
Clarke MCH, Talib S, Fig NL, Bennet MR. Vascular Smooth Muscle Cell Apoptosis Induces Interleukin-1–Directed Inflammation, Effects of Hyperlipidemia-Mediated Inhibition of Phagocytosis. Circ Res. (2010) 106(2): 363–372.
Cullen SP, Henry CM, Kearney CJ, Logue SE, Feoktistova M, Tynan GA, Lavelle EC, Leverkus M, Martin SJ. Fas/CD95-induced chemokines can serve as "find-me" signals for apoptotic cells. Mol Cell. (2013) 49(6):1034-48.
Dinarello CA. Immunological and inflammatory functions of the interleukin-1 family. Annu Rev Immunol (2009) 27:519–550.
Dumitriu IE, Baruah P, Valentinis B, Voll RE, Herrmann M, Nawroth PP, Arnold B, Bianchi ME, Manfredi AA, and Rovere-Querini P.Release of high mobility group box 1 by dendritic cells controls T cell activation via the receptor for advanced glycation end products. J Immunol (2005) 174:7506–7515.
Eigenbrod T, Park JH, Harder J, Iwakura Y, Nunez G. Cutting edge: critical role for mesothelial cells in necrosis-induced inflammation through the recognition of IL- 1 alpha released from dying cells. J Immunol (2008) 181:8194–8198.
Ehlermann P, Eggers K, Bierhaus A, Most P, Weichenhan D, Greten J, Nawroth PP, Katus HA, Remppis A. Increased proinflammatory endothelial response to S100A8/A9 after preactivation through advanced glycation end products. Cardiovasc Diabetol (2006) 5: 6.
Faouzi S, Burckhardt BE, Hanson JC, Campe CB, Schrum LW, Rippe RA, Maher JJ. Anti-Fas induces hepatic chemokines and promotes inflammation by an NF-B-independent, caspase-3-dependent pathway. J Biol Chem (2001) 276:49077-49082.
Ferrari D, Chiozzi P, Falzoni S, Dal Suino M, Melchiorri L, Baricordi OR, Di Virgilio F. Extracellular ATP triggers IL- 1 beta release by activating the purinergic P2Z receptor of human macrophages. J Immunol (1997) 159:1451–1458.
Ferrari D, Pizzirani C, Adinolfi E, Lemoli RM, Curti A, Idzko M, Panther E, Di Virgilio F. The P2X7 receptor: a key player in IL-1 processing and release. J Immunol (2006) 176:3877–3883.
Franchi L, Eigenbrod T, Nunez G. Cutting edge: TNF-alpha mediates sensitization to ATP and silica via the NLRP3 inflammasome in the absence of microbial stimulation. J Immunol. (2009) 183:792–796.
Ghosh S, Karin M. Missing pieces in the NF-kappaB puzzle. Cell (2002) 109: S81–S96.
Gordon TP, Kowanko IC, James M, Roberts-Thomson PJ. Monosodium urate crystal-induced prostaglandin synthesis in the rat subcutaneous air pouch. Clin Exp Rheumatol. (1985) 3:291–6.
Green NM, Marshak-Rothstein A. Toll-like receptor driven B cell activation in the induction of systemic autoimmunity. Semin Immunol (2011) 23:106–112.
Guo H, Callaway JB, Ting JP. Inflammasomes: mechanism of action, role in disease, and therapeutics. Nat Med (2015) 21: 677–687.
Halle A, Hornung V, Petzold GC, Stewart CR, Monks BG, Reinheckel T, Fitzgerald KA, Latz E, Moore KJ, Golenbock DT. The NALP3 inflammasome is involved in the innate immune response to amyloid-beta. Nat Immunol (2008) 9:857– 865.
Hayden MS, Ghosh S. NF-kappaB in immunobiology. Cell Res (2011) 21: 223–244.
Hofmann MA, Drury S, Fu C, Qu W, Taguchi A, Lu Y, Avila C, Kambham N, Bierhaus A, Nawroth P, Neurath MF, Slattery T, Beach D, McClary J, Nagashima M, Morser J, Stern D, Schmidt AM. RAGE mediates a novel proinflammatory axis: a central cell surface receptor for S100/calgranulin polypeptides. Cell (1999) 97:889–901.
Hornung V, Bauernfeind F, Halle A, Samstad EO, Kono H, Rock KL, Fitzgerald KA, Latz E. Silica crystals and aluminium salts activate the NALP3 inflammasome through phagosomal destabilization. Nat Immunol (2008) 9:847–856.
Imaeda AB, Watanabe A, Sohail MA, Mahmoud S, Mohamadnejad M, Sutterwala FS, Flavell RA, Mehal WZ. Acetaminophen-induced hepatotoxicity in mice is dependent on Tlr9 and the Nalp3 inflammasome. J Clin Invest (2009) 119:305–314.
Iyer SS, Pulskens WP, Sadler JJ, Butter LM, Teske GJ, Ulland TK, Eisenbarth SC, Florquin, Flavell RA, Leemans JC, Sutterwalaa FS. Necrotic cells trigger a sterile inflammatory response through the Nlrp3 inflammasome. Proc Natl Acad Sci USA (2009) 106:20388–20393.
Jaeschke H. Inflammation in response to hepatocellular apoptosis. Hepatology. (2002) 35(4):964-966.
Kiener PA, Davis PM, Starling GC, Mehlin C, Klebanoff SJ, Ledbetter JA, Liles WC. Differential induction of apoptosis by Fas-Fas ligand interactions in human monocytes and macrophages. J Exp Med (1997) 185:1511–1516.
Kono H, Chen CJ, Ontiveros F, Rock KL. Uric acid promotes an acute inflammatory response to sterile cell death in mice. J Clin Invest (2010) 120:1939–1949.
Kono H, Karmarkar D, Iwakura Y, Rock KL. Identification of the cellular sensor that stimulates the inflammatory response to sterile cell death. J Immunol (2010) 184(8):4470-8.
Landsman D, Bustin M. A signature for the HMG-1 box DNA-binding proteins. Bioessays. (1993) 15:539–46.
Leadbetter EA, Rifkin IR, Hohlbaum AM, Beaudette BC, Shlomchik MJ, Marshak- Rothstein A. Chromatin-IgG complexes activate B cells by dual engagement of IgM and Toll-like receptors. Nature (2002) 416:603– 607.
Lee MS, Kim YJ. Signaling pathways downstream of patternrecognition receptors and their cross talk. Annu Rev Biochem (2007) 76: 447–480.
Li J, Wang H, Mason JM, Levine J, Yu M, Ulloa L, Czura CJ, Tracey KJ, Yang H. Recombinant HMGB1 with cytokine-stimulating activity. J Immunol Methods. (2004) 289:211–23.
Limana F, Germani A, Zacheo A, Kajstura J, Di Carlo A, Borsellino G, Leoni O, Palumbo R, Battistini L, Rastaldo R, Müller S, Pompilio G, Anversa P, Bianchi ME, Capogrossi MC. Exogenous high-mobility group box 1 protein induces myocardial regeneration after infarction via enhanced cardiac C-kit+ cell proliferation and differentiation. Circ Res. (2005) 97(8): e73–e83
Lotze MT, Tracey KJ. High-mobility group box 1 protein (HMGB1): nuclear weapon in the immune arsenal. Nat Rev Immunol. (2005) 5:331–42.
Majno G, Joris I. Apoptosis, oncosis, and necrosis. An overview of cell death. Am J Pathol (1995) 146:3-15.
Martinon F, Petrilli V, Mayor A, Tardivel A, Tschopp J. Gout-associated uric acid crystals activate the NALP3 inflammasome. Nature. (2006) 440:237–41.
McDonald B, Pittman Keir, Menezes GB, Hirota SA, Slaba I, Waterhouse CCM, Beck PL, Muruve DA, Kubes P. Intravascular danger signals guide neutrophils to sites of sterile inflammation. Science( 2010) 330:362–366.
Messmer D, Yang H, Telusma G, Knoll F, Li J, Messmer B, Tracey KJ, and Chiorazzi N. High mobility group box protein 1: an endogenous signal for dendritic cell maturation and TH1 polarization. J Immunol (2004) 173: 307–313.
Nicklin MJ, Hughes DE, Barton JL, Ure JM, Duff GW. Arterial inflammation in mice lacking the interleukin 1 receptor antagonist gene. J Exp Med. (2000) 191:303–312.
Oka T, Hikoso S, Yamaguchi O, Taneike M, Takeda T, Tamai T, Oyabu J, Murakawa T, Nakayama H, Nishida K, Akira S, Yamamoto A, Komuro I, Otsu K. Mitochondrial DNA that escapes from autophagy causes inflammation and heart failure. Nature (2012) 485: 251–255.
Oppenheim JJ, Yang D. Alarmins: chemotactic activators of immune responses. Curr. Opin. Immunol. (2005) 17, 359–365.
Park JS, Svetkauskaite D, He Q, Kim JY, Strassheim D, Ishizaka A, Abraham E. Involvement of toll-like receptors 2 and 4 in cellular activation by high mobility group box 1 protein. J Biol Chem. (2004) 279:7370–7377.
Piccinini AM, Midwood KS. DAMPening inflammation by modulating TLR signalling. Mediators Inflamm (2010) 21 Article ID 672395.
Pouliot P, Plante I, Raquil MA, Tessier PA, Olivier M. Myeloidrelated proteins rapidly modulate macrophage nitric oxide production during innate immune response. J Immunol (2008) 181: 3595–3601.
Qin S, Wang H, Yuan R, Li H, Ochani M, Ochani K, Rosas-Ballina M, Czura CJ, Huston JM, Miller E, Lin X, Sherry B, Kumar A, LaRosa G, Newman W, Tracey KJ, Yang H. Role of HMGB1 in apoptosis-mediated sepsis lethality. The Journal of Experimental Medicine. (2006) 203(7):1637-1642.
Rock KL, Kono H. The inflammatory response to cell death. Annual review of pathology. (2008) 3:99-126.
Rock KL, Lai JJ, Kono H. Innate and adaptive immune responses to cell death. Immunol Rev. (2011) 243(1): 191–205.
Rouhiainen A, Tumova S, Valmu L, Kalkkinen N, Rauvala H. Analysis of proinflammatory activity of highly purified eukaryotic recombinant HMGB1 (amphoterin). J Leukoc Biol. (2007) 81:49–58.
Rovere-Querini P, Scaffidi P, Valentinis B, Catalanotti F, Giazzon M, Dumitriu IE, Müller S, Iannacone M, Traversari C, Bianchi ME, Manfredi AA. HMGB1 is an endogenous immune adjuvant released by necrotic cells. EMBO Rep (2004) 5:825–30.
Sauter B, Albert ML, Francisco L, Larsson M, Somersan S, Bhardwaj N. Consequences of cell death: exposure to necrotic tumor cells, but not primary tissue cells or apoptotic cells, induces the maturation of immunostimulatory dendritic cells. J. Exp. Med. (2000) 191, 423–434.
Scaffidi P, Misteli T, Bianchi ME. Release of chromatin protein HMGB1 by necrotic cells triggers inflammation. Nature. (2002) 418:191–5.
Schroder K, Tschopp J. The inflammasomes. Cell (2010) 140:821–832.
Shi Y, Evans JE, Rock KL. Molecular identification of a danger signal that alerts the immune system to dying cells. Nature. (2003) 425:516–21.
Stutz A, Golenbock DT, Latz E. Inflammasomes: too big to miss. J Clin Invest (2009) 119:3502–3511.
Sun SC, Chang JH, Jin J. Regulation of nuclear factor-kappaB in autoimmunity. Trends Immunol (2013) 34: 282–289.
Takeuchi O, Akira S. Pattern recognition receptors and inflammation. Cell (2010) 140: 805–820.
Tsung A, Sahai R, Tanaka H, Nakao A, Fink MP, Lotze MT, Yang H, Li J, Tracey KJ, Geller DA, Billiar TR. The nuclear factor HMGB1 mediates hepatic injury after murine liver ischemiareperfusion. J Exp Med. (2005) 201(7): 1135–1143.
Uchimura, E., Kodaira, T., Kurosaka, K., Yang, D., Watanabe, N., and Kobayashi, Y. Biochem. Biophys. Res. Commun. (1997) 239, 799–803.
Urbonaviciute V, Furnrohr BG, Meister S, Munoz L, Heyder P, De Marchis F, Bianchi ME, Kirschning C, Wagner H, Manfredi AA, Kalden JR, Schett G, Rovere-Querini P, Herrmann M, Voll RE. Induction of inflammatory and immune responses by HMGB1-nucleosome complexes: implications for the pathogenesis of SLE. J Exp Med (2008) 205: 3007–3018.
Vanden Berghe T, Kalai M, Denecker G, Meeus A, Saelens X, Vandenabeele P. Necrosis is associated with IL-6 production but apoptosis is not. Cell. Signal. (2006) 18: 328–335.
Viemann D, Strey A, Janning A, Jurk K, Klimmek K, Vogl T, Hirono K, Ichida F, Foell D, Kehrel B, Gerke V, Sorg C, Roth J. Myeloid-related protein 8 and 14 induce a specific inflammatory response in human microvascular endothelial cells. Blood (2004) 105: 2955–2962.
Wang H, Yang H, Tracey KJ. Extracellular role of HMGB1 in inflammation and sepsis. J Intern Med (2004) 255: 320–331.
Wang JQ, Jeelall YS, Ferguson LL, Horikawa K. Toll-Like Receptors and Cancer: MYD88 Mutation and Inflammation. Front Immunol. (2014) 5: 367.
Yang Z, Tao T, Raftery MJ, Youssef P, Di Girolamo N, Geczy CL. Proinflammatory properties of the human S100 protein S100A12. J Leukoc Biol (2001) 69: 986–994.
Yang D, Chen Q, Yang H, Tracey KJ, Bustin M, Oppenheim JJ. High mobility group box-1 protein induces the migration and activation of human dendritic cells and acts as an alarmin. J Leukoc Biol (2007) 81: 59–66.
Zimmermann K, Volkel D, Pable S, Lindner T, Kramberger F, Bahrami S, Scheiflinger F. Native versus recombinant high-mobility group B1 proteins: functional activity in vitro. Inflammation. (2004) 28:221–9.